BCKDHB deficiency
KEGG variant 594v1, Homo sapiens
Type: Loss of function
Gene: BCKDHB  branched chain keto acid dehydrogenase E1 subunit beta

Variations:
  mutations; OmimVar: 248611

Networks:
  Valine, leucine and isoleucine degradation (nt06024)

Diseases:
  Maple syrup urine disease (H00172)

References:
  Nobukuni Y et al. Maple syrup urine disease. Complete defect of the E1 beta subunit of the branched chain alpha-ketoacid dehydrogenase complex due to a deletion of an 11-bp repeat sequence which encodes a mitochondrial targeting leader peptide in a family with  the disease. J Clin Invest 87:1862-6 (1991) PMID:2022752
